# hsa-miR-92a-3p
Type: microRNA
Organism: Homo sapiens
Identifier: URS00001DA458_9606

Targets:
1. hsa-miR-92a-3p (microRNA) represses the expression of DKK3 by post transcriptional regulation. PMID 21572098